# Vinexin (gene SORBS3, UniProt O60504, HMDBP01932, locus 8p21.3); also called SCAM-1, SH3-containing adapter molecule 1, Sorbin and SH3 domain-containing protein 3

Organism: Homo sapiens
Type: enzyme
Location: Nucleus; Cytoplasm; cytoskeleton; Isoform Beta:Cell junction
General function: Involved in structural constituent of cytoskeleton
Specific function: Vinexin alpha isoform promotes up-regulation of actin stress fiber formation. Vinexin beta isoform plays a role in cell spreading and enhances the activation of JNK/SAPK in response to EGF stimulation by using its third SH3 domain
Domains: SH3_1 (PF00018), SH3_2 (PF07653), Sorb (PF02208)

## Associated metabolites
Guanosine triphosphate; Guanosine diphosphate; Guanosine monophosphate

## References
PMID 15489334, PMID 18669648, PMID 19690332, PMID 18691976, PMID 19369195, PMID 15302935, PMID 17081983, PMID 18187866, PMID 19413330, PMID 16964243, PMID 18220336, PMID 16421571, PMID 12660241, PMID 9885244, PMID 10585480, PMID 15242778, PMID 16302969, PMID 18662323